Casein kinase I homolog 2 (YCK2, YNL154C, UniProt P23292)

Organism: Saccharomyces cerevisiae S288C
EC: 2.7.11.1
General function: response to glucose
Specific function: Casein kinases are operationally defined by their preferential utilization of acidic proteins such as caseins as substrates.

Pathways:
Stress-activated signalling pathways: pheromone stress test 1 (PW012843)

Gene Ontology:
Function: protein phosphorylation; plasma membrane; mating projection; regulation of cell shape; cell morphogenesis; endocytosis; response to glucose; ATP binding; nucleus; cellular bud neck; cytoplasm; protein serine/threonine kinase activity; peptidyl-serine phosphorylation